Type: protein
Organism: Homo sapiens

Curated causal relations that act on it:
- bis(2-ethylhexyl) phthalate (chemical) up-regulates the activity of [this protein] by chemical activation.
  Evidence (PMID 27551952; Chlorocebus aethiops, COS-1 cell): We discovered that di(2-ethylhexyl) phthalate (DEHP) and di-isononyl phthalate (DiNP), two of the highest volume production agents, were potent activators of human CAR2 ([this protein]), a unique human CAR splice variant and, to a lesser degree, human PXR (hPXR).

Regulated entity: HCAR2
Identifier: Q8TDS4
Protein name: Hydroxycarboxylic acid receptor 2